fas signaling pathway (cd95)

Organism: Homo sapiens
Source: BioCarta (as imported by the Pathway Interaction Database) faspathway2

Steps (the source gives no order; links and order are inferred where one step's product is used by another):

Reaction 1
Caspase 8 (CASP8) → Caspase 8 (active) (CASP8)
Negative regulators: I-FLICE/RIP2 | PTPN13
Where:
  I-FLICE/RIP2 = complex of RIP2 (RIPK2), I-FLICE (CFLAR)
Followed by: step 9, step 2

Reaction 2
Caspase 3 (CASP3) → Caspase 3 (active) (CASP3)
Catalyst: Caspase 8 (active) (CASP8)
Followed by: step 7, step 8, step 3

Reaction 3
PAK1 + PAK2 → PAK1 (cleaved) + PAK2 (cleaved)
Catalyst: Caspase 3 (active) (CASP3)
Followed by: step 4, step 5

Reaction 4
MEKK1 (MAP3K1) → MEKK1 (MAP3K1) {active}
Catalyst: PAK2 (cleaved)
Followed by: step 6

Reaction 5
MEKK1 (MAP3K1) → MEKK1 (MAP3K1) {active}
Catalyst: PAK1 (cleaved)
Followed by: step 6

Reaction 6
MKK4 (MAP2K4) → MKK4 (MAP2K4) {active}
Catalyst: MEKK1 (MAP3K1) {active}
Followed by: step 18

Reaction 7
DNA-PK (PRKDC) → PRKDC (cleaved)
Catalyst: Caspase 3 (active) (CASP3)

Reaction 8
RB (RB1) → RB1 (cleaved)
Catalyst: Caspase 3 (active) (CASP3)

Reaction 9
Caspase 7 (CASP7) → Caspase 7 (active) (CASP7)
Catalyst: Caspase 8 (active) (CASP8)
Followed by: step 14

Reaction 10: Complex assembly
FAS L (FASLG) [extracellular region] + FAS/DAXX/FADD/Caspase 10 → FAS/DAXX/FADD/Caspase 10/FAS L
Where:
  FAS/DAXX/FADD/Caspase 10 = complex of FAS, DAXX, Caspase 10 (CASP10), FADD
  FAS/DAXX/FADD/Caspase 10/FAS L = complex of FAS L (FASLG), FAS, DAXX, Caspase 10 (CASP10), FADD
Followed by: step 11

Reaction 11: Complex assembly
FAF1 + FAS/DAXX/FADD/Caspase 10/FAS L → FAS L/FAS/DAXX/FADD/FAF1/Caspase 10
Negative regulators: PTPN13
Where:
  FAS L/FAS/DAXX/FADD/FAF1/Caspase 10 = complex of FAS L (FASLG), FAS, DAXX, FAF1, Caspase 10 (CASP10), FADD
Followed by: step 15, step 12, step 13

Reaction 12
MKK4 (MAP2K4) → MKK4 (MAP2K4) {active}
Catalyst: FAS L/FAS/DAXX/FADD/FAF1/Caspase 10
Followed by: step 18

Reaction 13
Caspase 7 (CASP7) → Caspase 7 (active) (CASP7)
Catalyst: FAS L/FAS/DAXX/FADD/FAF1/Caspase 10
Followed by: step 14

Reaction 14
MEKK1 (MAP3K1) → MAP3K1 (cleaved)
Catalyst: Caspase 7 (active) (CASP7)

Reaction 15
FAS L/FAS/DAXX/FADD/FAF1/Caspase 10 → FAS L/FAS/DAXX/FADD/FAF1/Caspase 10 {inactive}
Catalyst: I-FLICE/RIP2
Where:
  FAS L/FAS/DAXX/FADD/FAF1/Caspase 10 {inactive} = complex of FAS L (FASLG), FAS, DAXX, FAF1, Caspase 10 (CASP10), FADD

Reaction 16
TAK1 (MAP3K7) → TAK1 (MAP3K7) {active}
Catalyst: ceramide
Followed by: step 17

Reaction 17
MKK4 (MAP2K4) → MKK4 (MAP2K4) {active}
Catalyst: TAK1 (MAP3K7) {active}
Followed by: step 18

Reaction 18
JNK (MAPK8) → JNK (MAPK8) {active}
Location: cytoplasm
Catalyst: MKK4 (MAP2K4) {active}

Members (20): CASP10, CASP3, CASP7, CASP8, CFLAR, DAXX, FADD, FAF1, FAS, FASLG, MAP2K4, MAP3K1, MAP3K7, MAPK8, PAK1, PAK2, PRKDC, PTPN13, RB1, RIPK2